# Protoxylem, seedling

Organism: Zea mays
Source: GreenCells
Tissue: seedling

Published markers (2):
- Zm00001d002934:  -; https://doi.org/10.1016/j.cell.2021.04.014
- Zm00001d050039:  -; https://doi.org/10.1016/j.cell.2021.04.014
